One subsystem of iCstr1115FB23 (BioModels MODEL2304270002), a genome-scale metabolic model of Corynebacterium striatum: 1 reaction and 2 genes.

1. Aldehyde dehydrogenase  formaldehyde  NAD, EC 1.2.1.46
   Formaldehyde + H2O + NAD+ → Formate + 2 H+ + NADH  (default)
   Genes: I6I72_RS01225 or I6I72_RS05650
   Rhea 16425, 16426; KEGG R00604; MetaNetX MNXR95732

Genes: I6I72_RS01225, I6I72_RS05650

Subsystem: Chloroalkane and chloroalkene degradation